CIB3: innate immunity interactions
Curated in InnateDB. Organism: Homo sapiens.

- AES interacts with CIB3 (physical association). two hybrid, PMID 25416956